# TetR/AcrR family transcriptional regulator, ethionamide resistance regulator
KEGG ortholog K21961
Symbol: ethR, etaR

Functional classification:
KEGG Orthology (KO) > Brite Hierarchies > Protein families: genetic information processing > Transcription factors
Transcription factors > Prokaryotic type > Helix-turn-helix > TetR/AcrR family

Genes in model organisms:
Mycobacterium tuberculosis H37Rv: ethR

Cross-references:
COG: COG1309

References:
Baulard AR et al. Activation of the pro-drug ethionamide is regulated in mycobacteria. J Biol Chem 275:28326-31 (2000) PMID:10869356
